EC 1.13.11.84: crocetin dialdehyde synthase (BRENDA)
Synonyms: beta-carotene 7',8'oxygenase, carotenoid cleavage dioxygenase 2, CCD2, CCD4.1, CCD4.3, ZCD, zeaxanthin 7, 8 (7, 8)-cleavage dioxygenase, zeaxanthin 7,8(7',8')-cleavage dioxygenase, zeaxanthin 7,8-cleavage dioxygenase
MetaCyc pathways: carotenoid cleavage; crocetin biosynthesis

Protein in Crocus sativus: ZCD (Q84K96) [Bouvier 2003]; studied in [Qiu 2007, Ahrazem 2016b, Bhat 2021]; ZCD (Q84K96) (a triploid sterile plant, gene CsZCD) [Mir 2012]; A0A075W695 [Frusciante 2014]
Natural substrates and products in Crocus sativus: zeaxanthin + O2 -> crocetin dialdehyde + (3S)-3-hydroxycyclocitral [Qiu 2007]; 3beta-hydroxy-8'-apo-beta-carotenal + O2 -> crocetin dialdehyde + 3beta-hydroxy-beta-cyclocitral [Ahrazem 2016b, Frusciante 2014]; zeaxanthin + O2 -> 3beta-hydroxy-8'-apo-beta-carotenal + 3beta-hydroxy-beta-cyclocitral [Ahrazem 2016b, Frusciante 2014]; zeaxanthin + O2 -> crocetin dialdehyde + 3beta-hydroxy-beta-cyclocitral (overall reaction) [Ahrazem 2016b, Frusciante 2014]; the enzyme cleaves sequentially the 7,8 and 7',8' double bonds adjacent to a 3-OH-beta-ionone ring. The conversion of zeaxanthin to crocetin dialdehyde proceeds via the C30 intermediate 3-OH-beta-apo-8'-carotenal [Frusciante 2014]; zeaxanthin + 2 O2 -> crocetin dialdehyde + 2 3beta-hydroxy-beta-cyclocitral [Bhat 2021]
Substrates and products in Crocus sativus: zeaxanthin + O2 -> crocetin dialdehyde + 3-hydroxy-beta-cyclocitral [Bouvier 2003]
Function in Crocus sativus: metabolism (ZCD initiates the biogenesis of crocetin glycosides, picrocrocin, and safranal) [Qiu 2007]; physiological function (the enzyme initiates the biogenesis of apocarotenoids by cleaving zeaxanthin, zeaxanthin is the precursor for biosynthesis of apocarotenoids, i.e. crocin, safranal and picrocrocin) [Mir 2012]
Expression in Crocus sativus: up-regulated (CsZCD expression is enhanced under dehydration stress) [Bouvier 2003]; up-regulated (the enzyme shows 4.4 and 3.6fold induction in MYB1 and MYB1R2 overexpressing plants, respectively) [Bhat 2021]
Localisation in Crocus sativus: chromoplast [Bouvier 2003, Qiu 2007, Mir 2012, Ahrazem 2016b]
Source tissue in Crocus sativus: style (CsZCD expression is restricted to the style branch tissues) [Bouvier 2003]; stigma (maximum apocarotenoid accumulation and highest levels of CsZCD gene expression occur during fully developed scarlet stage of stigma development, quantitative RT-PCR enzyme expression analysis, overview) [Mir 2012]; flower [Ahrazem 2016b, Frusciante 2014]; stigma [Ahrazem 2016b, Frusciante 2014]; tepal [Ahrazem 2016b]
Molecular weight in Crocus sativus: 40000 Da (SDS-PAGE) [Bouvier 2003]; 41000 Da (calculated from amino acid sequence) [Bouvier 2003]
Cloning in Crocus sativus: CsZCD cDNA in frame with a polyhistidine affinity tag of the pBAD/TOPO ThioFusion vector is expressed in Escherichia coli JM109 cells [Bouvier 2003]; expressed in transgenic Micro-Tom tomato (Solanum lycopersicum) [Qiu 2007]; gene CsZCD, quantitative RT-PCR expression analysis [Mir 2012]; expressed in Escherichia coli and in Zea mays endosperm [Frusciante 2014]; expressed in Nicotiana tabacum [Bhat 2021]
Names used in Crocus sativus: ZCD [Bouvier 2003, Qiu 2007]; zeaxanthin 7,8(7',8')-cleavage dioxygenase [Bouvier 2003]; zeaxanthin 7,8-cleavage dioxygenase [Qiu 2007]; zeaxanthin 7, 8 (7, 8)-cleavage dioxygenase [Mir 2012]; carotenoid cleavage dioxygenase 2 [Ahrazem 2016b, Frusciante 2014, Bhat 2021]; CCD2 [Ahrazem 2016b, Frusciante 2014, Bhat 2021]

Protein in Crocus ancyrensis: A0A0N7CLN0 [Ahrazem 2015, Ahrazem 2016a]
Natural substrates and products in Crocus ancyrensis: 3beta-hydroxy-8'-apo-beta-carotenal + O2 -> crocetin dialdehyde + 3beta-hydroxy-beta-cyclocitral [Ahrazem 2015, Ahrazem 2016a]; zeaxanthin + O2 -> 3beta-hydroxy-8'-apo-beta-carotenal + 3beta-hydroxy-beta-cyclocitral [Ahrazem 2015, Ahrazem 2016a]; zeaxanthin + O2 -> crocetin dialdehyde + 3beta-hydroxy-beta-cyclocitral (overall reaction) [Ahrazem 2015, Ahrazem 2016a]
Localisation in Crocus ancyrensis: plastid [Ahrazem 2016a]
Source tissue in Crocus ancyrensis: stigma [Ahrazem 2015, Ahrazem 2016a]; tepal [Ahrazem 2015, Ahrazem 2016a]
Cloning in Crocus ancyrensis: expressed in Escherichia coli BL21(DE3) cells [Ahrazem 2016a]
Names used in Crocus ancyrensis: carotenoid cleavage dioxygenase 2 [Ahrazem 2015, Ahrazem 2016a]; CCD2 [Ahrazem 2015, Ahrazem 2016a]

Protein in Buddleja davidii: studied in [Ahrazem 2017]
Natural substrates and products in Buddleja davidii: zeaxanthin + O2 -> crocetin dialdehyde + 3beta-hydroxy-beta-cyclocitral [Ahrazem 2017]
Expression in Buddleja davidii: up-regulated (post-anthesis flowers have the maximum expression levels for isoforms CCD4.1 and CCD4.3) [Ahrazem 2017]
Source tissue in Buddleja davidii: flower [Ahrazem 2017]
Subunits in Buddleja davidii: x * 64390, isoform CCD4.3, calculated from amino acid sequence [Ahrazem 2017]; x * 64560, isoform CCD4.1, calculated from amino acid sequence [Ahrazem 2017]
Cloning in Buddleja davidii: expressed in Escherichia coli Top10 cells [Ahrazem 2017]
Names used in Buddleja davidii: CCD4.1 (isoform) [Ahrazem 2017]; CCD4.3 (isoform) [Ahrazem 2017]

Protein in Microcystis aeruginosa PCC 7806: studied in [Juettner 1985]
Natural substrates and products in Microcystis aeruginosa PCC 7806: 3beta-hydroxy-8'-apo-beta-carotenal + O2 -> crocetin dialdehyde + 3beta-hydroxy-beta-cyclocitral [Juettner 1985]; zeaxanthin + O2 -> 3beta-hydroxy-8'-apo-beta-carotenal + 3beta-hydroxy-beta-cyclocitral [Juettner 1985]; zeaxanthin + O2 -> crocetin dialdehyde + 3beta-hydroxy-beta-cyclocitral (overall reaction) [Juettner 1985]
Substrates and products in Microcystis aeruginosa PCC 7806: no activity with echinenone and myxoxanthophyll [Juettner 1985]; zeaxanthin + O2 -> crocetin dialdehyde + 3beta-hydroxy-beta-cyclocitral [Juettner 1985]
Localisation in Microcystis aeruginosa PCC 7806: membrane [Juettner 1985]
Names used in Microcystis aeruginosa PCC 7806: beta-carotene 7',8'oxygenase [Juettner 1985]

Protein in Freesia hybrid cultivar: cultivars Red River and Ambiance [Fang 2020]
Natural substrates and products in Freesia hybrid cultivar: zeaxanthin + 2 O2 -> crocetin dialdehyde + 2 3beta-hydroxy-beta-cyclocitral [Fang 2020]
Function in Freesia hybrid cultivar: metabolism (the enzyme cleaves zeaxanthin at the 7, 8 and 7',8' double bonds to generate intermediates prerequisite for the biosynthesis of safranal and crocin) [Fang 2020]
Localisation in Freesia hybrid cultivar: plastid [Fang 2020]
Names used in Freesia hybrid cultivar: CCD2 [Fang 2020]

References:
[Bouvier 2003] Bouvier, F.; Suire, C.; Mutterer, J.; Camara, B. Oxidative remodeling of chromoplast carotenoids: identification of the carotenoid dioxygenase CsCCD and CsZCD genes involved in Crocus secondary metabolite biogenesis (2003), Plant Cell, 15, 47-62.
[Qiu 2007] Qiu, D.; Diretto, G.; Tavarza, R.; Giuliano, G. Improved protocol for Agrobacterium mediated transformation of tomato and production of transgenic plants containing carotenoid biosynthetic gene CsZCD (2007), Sci. Hortic., 112, 172-175.
[Mir 2012] Mir, J.; Ahmed, N.; Wafai, A.; Qadri, R. Relative expression of CsZCD gene and apocarotenoid biosynthesis during stigma development in Crocus sativus L. (2012), Physiol. Mol. Biol. Plants, 18, 371-375.
[Juettner 1985] Juettner, F.; Hoeflacher, B. Evidence of beta-carotene 7,8(7`,8`) oxygenase (beta-cyclocitral, crocetindial generating) in Microcystis (1985), Arch. Microbiol., 141, 337-343 .
[Ahrazem 2015] Ahrazem, O.; Rubio-Moraga, A.; Jimeno, M.; Gomez-Gomez, L. Structural characterization of highly glucosylated crocins and regulation of their biosynthesis during flower development in Crocus (2015), Front. Plant Sci., 6, 971 .
[Ahrazem 2017] Ahrazem, O.; Diretto, G.; Argandona, J.; Rubio-Moraga, A.; Julve, J.M.; Orzaez, D.; Granell, A.; Gomez-Gomez, L. Evolutionarily distinct carotenoid cleavage dioxygenases are responsible for crocetin production in Buddleja davidii (2017), J. Exp. Bot., 68, 4663-4677 .
[Ahrazem 2016a] Ahrazem, O.; Rubio-Moraga, A.; Berman, J.; Capell, T.; Christou, P.; Zhu, C.; Gomez-Gomez, L. The carotenoid cleavage dioxygenase CCD2 catalysing the synthesis of crocetin in spring crocuses and saffron is a plastidial enzyme (2016), New Phytol., 209, 650-663 .
[Ahrazem 2016b] Ahrazem, O.; Rubio-Moraga, A.; Argandona-Picazo, J.; Castillo, R.; Gomez-Gomez, L. Intron retention and rhythmic diel pattern regulation of carotenoid cleavage dioxygenase 2 during crocetin biosynthesis in saffron (2016), Plant Mol. Biol., 91, 355-374 .
[Frusciante 2014] Frusciante, S.; Diretto, G.; Bruno, M.; Ferrante, P.; Pietrella, M.; Prado-Cabrero, A.; Rubio-Moraga, A.; Beyer, P.; Gomez-Gomez, L.; Al-Babili, S.; Giuliano, G. Novel carotenoid cleavage dioxygenase catalyzes the first dedicated step in saffron crocin biosynthesis (2014), Proc. Natl. Acad. Sci. USA, 111, 12246-12251 .
[Bhat 2021] Bhat, Z.Y.; Mohiuddin, T.; Kumar, A.; Lopez-Jimenez, A.J.; Ashraf, N. Crocus transcription factors CstMYB1 and CstMYB1R2 modulate apocarotenoid metabolism by regulating carotenogenic genes (2021), Plant Mol. Biol., 107, 49-62 .
[Fang 2020] Fang, Q.; Li, Y.; Liu, B.; Meng, X.; Yang, Z.; Yang, S.; Bao, T.; Kimani, S.; Gao, X.; Wang, L. Cloning and functional characterization of a carotenoid cleavage dioxygenase 2 gene in safranal and crocin biosynthesis from Freesia hybrida (2020), Plant Physiol. Biochem., 154, 439-450 .